Pyrimidine metabolism (biosynthesis and salvage)

Organism: Toxoplasma gondii ME49
Source: Library of Apicomplexan Metabolic Pathways (LAMP)

The apicomplexans Toxoplasma gondii and Plasmodium falciparum can synthesise pyrimidine de novo from aspartate and glutamine. The Cryptosporidium species cannot synthesise pyrimidines de novo and salvages it from host. T. gondii also possess the salvage mechanisms in addition to de novo synthesis, whereas P. falciparum does not possess salvaging ability. The measurement of activities of five of six enzymes catalysing pyrimidine biosynthesis by Hill et al in wide range of protozoan parasites demonstrated the presence of this pathway in P. berghei and T. gondii [1]. The work by same group in P. berghei also demonstrated the detection of all enzymes of pyrimidine biosynthesis pathway and it is identified that carbamoyl-phosphate synthase accepts glutamine rather than ammonia as amine group donor [2]. All the six enzymes leading to UMP generation were biochemically characterised in T. gondii [3]. The carbamoyl-phosphate synthase enzyme of T. gondii have bifunctional N-terminal glutamine amidotransferase domain fused with C-terminal carbamoyl-phosphate synthase domains. It is a unique feature of apicomplexans and it is suggested that it does not possess the allosteric regulation by PRPP as in mammalian enzymes. In addition, acivicin, a glutamine antagonist was demonstrated to inhibit T. gondii growth in vitro suggesting it to be a possible drug target [4, 5]. Pyrimidine biosynthesis can also be indirectly targeted with atovaquone, a ubiquinone analog as blocking mitochondrial electron flow will lead to inhibition of dihydroorotate dehydrogenase, the enzyme catalysing fourth step of UMP biosynthesis (refer to Electron transport chain pathway). The inhibition of thymidylate synthase enzyme (refer to folate biosynthesis pathway) also indirectly targets pyrimidine biosynthesis.
The enzyme CTP synthase is present in all apicomplexans and is the only enzyme involved in the conversion of uridine to cytidine nucleotides. In addition to these, the enzyme cytidine/dCTP deaminase, an enzyme involved in deamination of dCTP to dUTP is present in both P. falciparum and T. gondii. Other salvage enzymes present in T.gondii and absent in P. falciparum includes dCMP deaminase, uracil phosphoribosyltransferase (UPRT) and pyrimidine (uridine) phosphorylase. There are also biochemical evidence available for the presence of salvage pathway enzymes mainly UPRT in T. gondii. These also suggest that disruption of either biosynthesis or salvage pathway has no effect on growth in vitro although biosynthesis pathway is required for virulence in mammals [5].

Sources and fates of metabolites:
- substrate Glutamine, from Glutamate metabolism
- product Glutamate, used in Glutamate metabolism
- substrate Aspartate, from Host
- product UTP/CTP, used in Transcription, Many metabolic pathways
- substrate PRPP, from Pentose phosphate cycle
- product dTTP/dCTP, used in DNA replication
- substrate Methylene-THF, from Folate biosynthesis
- product DHF, used in Folate biosynthesis

Enzymes:
- Ribonucleotide reductase; EC Number: 1.17.4.1; Gene id: TGME49_207060; Protein localisation: Cytosol; Localisation data source: Previous publication
- Ribonucleotide reductase; EC Number: 1.17.4.1; Gene id: TGME49_294640
- Dihydroorotate dehydrogenase; EC Number: 1.3.5.2; Gene id: TGME49_210790; Protein localisation: Mitochondrion; Localisation data source: Previous publication
- TRX reductase; EC Number: 1.8.1.9; Gene id: TGME49_309730; Protein localisation: Cytosol; Localisation data source: Previous publication; GO annotation
- Thymidylate synthetase; EC Number: 2.1.1.45; Gene id: TGME49_249180; Protein localisation: Cytosol; Localisation data source: Previous publication
- Aspartate carbamoyltransferase; EC Number: 2.1.3.2; Gene id: TGME49_291640; Protein localisation: Nucleus; Localisation data source: Previous publication
- Orotate phosphoribosyl transferase; EC Number: 2.4.2.10; Gene id: TGME49_259660; Protein localisation: Mitochondrion; Localisation data source: Previous publication
- Pyrimidine phosphorylase; EC Number: 2.4.2.3; Gene id: TGME49_235000
- Pyrimidine phosphorylase; EC Number: 2.4.2.3; Gene id: TGME49_307030
- Uracil phosphoribosyltransferase; EC Number: 2.4.2.9; Gene id: TGME49_312480; Protein localisation: Cytoskeleton; Localisation data source: Previous publication
- Cytidylate kinase; EC Number: 2.7.4.14; Gene id: TGME49_257740; Protein localisation: Apicoplast; Localisation data source: Previous publication
- Nucleoside-diphosphate kinase; EC Number: 2.7.4.6; Gene id: TGME49_202210
- Nucleoside-diphosphate kinase; EC Number: 2.7.4.6; Gene id: TGME49_269035
- Nucleoside-diphosphate kinase; EC Number: 2.7.4.6; Gene id: TGME49_295350; Protein localisation: Cytosol; Localisation data source: Previous publication
- dTMP kinase; EC Number: 2.7.4.9; Gene id: TGME49_306970; Protein localisation: Cytosol; Localisation data source: Previous publication
- UTP-glucose-1-P uridylyltransferase; EC Number: 2.7.7.9; Gene id: TGME49_218200
- UTP-glucose-1-P uridylyltransferase; EC Number: 2.7.7.9; Gene id: TGME49_264780
- 5'-nucleotidase; EC Number: 3.1.3.5; Gene id: TGME49_216810
- 5'-nucleotidase; EC Number: 3.1.3.5; Gene id: TGME49_239620
- Dihydroorotase; EC Number: 3.5.2.3; Gene id: TGME49_293610
- dCMP deaminase; EC Number: 3.5.4.12; Gene id: TGME49_200430
- Cytidine deaminase/dCTP deaminase; EC Number: 3.5.4.5; 3.5.4.13; Gene id: TGME49_239630; Protein localisation: Mitochondrion; Localisation data source: Previous publication
- Nucleoside-triphosphate pyrophosphatase; EC Number: 3.6.1.19; Gene id: TGME49_202300; Protein localisation: Cytosol; Localisation data source: Previous publication
- dUTP diphosphatase; EC Number: 3.6.1.23; Gene id: TGME49_233140; Protein localisation: Cytosol; Localisation data source: Previous publication
- Orotidine-5'-phosphate decarboxylase; EC Number: 4.1.1.23; Gene id: TGME49_259690
- Carbonic anhydrase; EC Number: 4.2.1.1; Gene id: TGME49_259950; Protein localisation: Nucleus; Localisation data source: Previous publication
- Carbonic anhydrase; EC Number: 4.2.1.1; Gene id: TGME49_297070; Protein localisation: Plasma membrane; Localisation data source: Previous publication
- CTP synthase; EC Number: 6.3.4.2; Gene id: TGME49_299210; Protein localisation: Nucleus; Localisation data source: Previous publication
- Carbamoyl-P synthase; EC Number: 6.3.5.5; Gene id: TGME49_215260; Protein localisation: Cytosol; Localisation data source: Previous publication
- Enhancer of rudimentary; EC Number: none; Gene id: TGME49_280750; Protein localisation: Extracellular?; Localisation data source: Previous publication
